PcaQ regulon
Sinorhizobium meliloti 1021, CollecTF

Regulator gene: Q92TL9

Activated targets (1):
- SM_b20568: site ATAACCGGGGGATTAT at NC_003078.1:1581858-1581873, Beta-gal reporter assay, Comparative genomics search, EMSA, GFP Promoter Fusion, Site directed mutagenesis, PMID 21700663
